Module: BceS-BceR (bacitracin transport) two-component regulatory system
KEGG module M00469
Type: Functional set Pathway ko02020 Brite ko02022 Comment Signal: Bacitracin [CPD: C01667 ] Reference module
This entry has been withdrawn from the current release.

[Required orthologs, block by block]
(1) two-component system, OmpR family, bacitracin resistance sensor histidine kinase BceS (bceS, K11629)
(2) two-component system, OmpR family, bacitracin resistance response regulator BceR (bceR, K11630)

[Logical definition]
K11629 K11630
